RHEA:46728: (25S)-3alpha,7alpha,12alpha-trihydroxy-5beta-cholestan-26-oyl-CoA + O2 = (24E)-3alpha,7alpha,12alpha-trihydroxy-5beta-cholest-24-en-26-oyl-CoA + H2O2

Left side:
- (25S)-3alpha,7alpha,12alpha-trihydroxy-5beta-cholestan-26-oyl-CoA [(25S)-3α,7α,12α-trihydroxy-5β-cholestan-26-oyl-CoA(4−)]: CHEBI:77251; formula C48H76N7O20P3S, charge -4; SMILES C[C@H](CCC[C@H](C)C(=O)SCCNC(=O)CCNC(=O)[C@H](O)C(C)(C)COP(=O)([O-])OP(=O)([O-])OC[C@H]1O[C@@H](n2cnc3c(N)ncnc32)[C@H](O)[C@@H]1OP(=O)([O-])[O-])[C@H]1CC[C@H]2[C@@H]3[C@H](O)C[C@@H]4C[C@H](O)CC[C@]4(C)[C@H]3C[C@H](O)[C@]12C
- O2 [dioxygen]: CHEBI:15379; formula O2, charge 0; SMILES O=O
Right side:
- (24E)-3alpha,7alpha,12alpha-trihydroxy-5beta-cholest-24-en-26-oyl-CoA [(24E)-3α,7α,12α-trihydroxy-5β-cholest-24-en-26-oyl-CoA(4−)]: CHEBI:59879; formula C48H74N7O20P3S, charge -4; SMILES C/C(=C\CC[C@@H](C)[C@H]1CC[C@H]2[C@@H]3[C@H](O)C[C@@H]4C[C@H](O)CC[C@]4(C)[C@H]3C[C@H](O)[C@]12C)C(=O)SCCNC(=O)CCNC(=O)[C@H](O)C(C)(C)COP(=O)([O-])OP(=O)([O-])OC[C@H]1O[C@@H](n2cnc3c(N)ncnc32)[C@H](O)[C@@H]1OP(=O)([O-])[O-]
- H2O2 [hydrogen peroxide]: CHEBI:16240; formula H2O2, charge 0; SMILES OO
Reaction SMILES (left to right): [H][C@@]12C[C@H](O)CC[C@]1(C)[C@@]1([H])C[C@H](O)[C@@]3(C)[C@@]([H])(CC[C@]3([H])[C@]([H])(C)CCC[C@H](C)C(=O)SCCNC(=O)CCNC(=O)[C@H](O)C(C)(C)COP(=O)([O-])OP(=O)([O-])OC[C@H]3O[C@@H](N4C=NC5=C4N=CN=C5N)[C@H](O)[C@@H]3OP(=O)([O-])[O-])[C@]1([H])[C@H](O)C2.O=O>>[H][C@@]12C[C@H](O)CC[C@]1(C)[C@@]1([H])C[C@H](O)[C@@]3(C)[C@@]([H])(CC[C@]3([H])[C@]([H])(C)CC/C=C(\C)C(=O)SCCNC(=O)CCNC(=O)[C@H](O)C(C)(C)COP(=O)([O-])OP(=O)([O-])OC[C@H]3O[C@@H](N4C=NC5=C4N=CN=C5N)[C@H](O)[C@@H]3OP(=O)([O-])[O-])[C@]1([H])[C@H](O)C2.[H]OO[H]
Status: approved, chemically balanced.
Cross-references: Reactome R-HSA-192335.3

Enzymes curated in Swiss-Prot (4 proteins, 4 organisms):
- Homo sapiens (Human): ACOX2, Peroxisomal acyl-coenzyme A oxidase 2 (Q99424; physiological direction left-to-right; experimental; PMID:27884763, PMID:29287774)
- Oryctolagus cuniculus (Rabbit): ACOX2, Peroxisomal acyl-coenzyme A oxidase 2 (O02767; physiological direction left-to-right; experimental; PMID:9218493)
- Mus musculus (Mouse): Acox2, Peroxisomal acyl-coenzyme A oxidase 2 (Q9QXD1; physiological direction left-to-right; by similarity)
- Rattus norvegicus (Rat): Acox2, Peroxisomal acyl-coenzyme A oxidase 2 (P97562; physiological direction left-to-right; curator inference; PMID:1400324)

Literature: PMID:8694830, PMID:9218493
